A human disease entry

Genes
- SNAPIN (SNAP associated protein)

Networks
- Lysosome biogenesis (nt06550)

This disease is Neurodevelopmental disorder with structural brain abnormalities and craniofacial abnormalities.
KEGG disease H03044
Category: Congenital malformation

Neurodevelopmental disorder with structural brain abnormalities and craniofacial abnormalities (NEDBAC) is a rare, severe prenatal-onset neurodevelopmental syndrome. It has been reported that mutations in SNAPIN cause this syndrome. SNAPIN encodes a SNARE-associated protein, and is a ubiquitously expressed component of the autophagy-lysosomal pathway that catalyzes retrograde axonal transport and synaptic transmission.

Classification
- Human diseases in ICD-11 classification > 20 Developmental anomalies > LD90  Conditions with disorders of intellectual development as a relevant clinical feature
- Pathway-based classification of diseases > Cellular process > nt06550  Lysosome biogenesis

Cross-references
- ICD-11: LD90.Y
- OMIM: 621393

References
- Yousaf H et al. Bi-allelic deleterious variants in SNAPIN, which encodes a retrograde dynein adaptor, cause a prenatal-onset neurodevelopmental disorder. Am J Hum Genet 112:2402-2421 (2025) doi:10.1016/j.ajhg.2025.08.015
